TOP1-3'ssDNA (Topoisomerase 1-3'ssDNA)
Signalling relations curated in SPIKE. Organism: Homo sapiens.

Complex with members: ssDNA, TOP1
Upstream: PARP2 inhibits (-) TOP1-3'ssDNA by physical interaction, acting on TOP1 [D'Onofrio 2010, PMID 20875401]
Upstream: PARP1 inhibits (-) TOP1-3'ssDNA by physical interaction, acting on TOP1 [D'Onofrio 2010, PMID 20875401]